Organism: Homo sapiens
EC: 3.5.1.-, 2.8.2.8
Specific function: Essential bifunctional enzyme that catalyzes both the N-deacetylation and the N-sulfation of glucosamine (GlcNAc) of the glycosaminoglycan in heparan sulfate. Modifies the GlcNAc-GlcA disaccharide repeating sugar backbone to make N-sulfated heparosan, a prerequisite substrate for later modifications in heparin biosynthesis. Plays a role in determining the extent and pattern of sulfation of heparan sulfate.

Reactions
Phosphoadenosine phosphosulfate + [heparan sulfate]-glucosamine = Adenosine 3',5'-diphosphate + [heparan sulfate]-N-sulfoglucosamine (experimental data)

Pathways
Glycosaminoglycan biosynthesis - heparan sulfate / heparin (map00534); heparan sulfate biosynthesis; heparin biosynthesis

Associated metabolites
Phosphoadenosine phosphosulfate; Adenosine 3',5'-diphosphate

Gene Ontology
Biological process: regulation of angiotensin levels in blood; carbohydrate metabolic process; small molecule metabolic process; heparan sulfate proteoglycan biosynthetic process; heparin biosynthetic process; glycosaminoglycan biosynthetic process
Cellular component: Golgi membrane; integral to membrane
Molecular function: [heparan sulfate]-glucosamine N-sulfotransferase activity; deacetylase activity

Protein: Bifunctional heparan sulfate N-deacetylase/N-sulfotransferase 2 (gene NDST2, UniProt P52849, HMDBP11854, locus 10q22); also called Glucosaminyl N-deacetylase/N-sulfotransferase 2, N-heparan sulfate sulfotransferase 2, NDST-2, N-HSST 2